o-Nitrobenzoate: biotransformation pathway (enviPath, EAWAG-BBD)

o-Nitrobenzoate is used as a reagent for protection of NH2 groups in organic synthesis. Pseudomonas fluorescens KU-7, Arthrobacter protophormiae RKJ100, and other strains are capable of utilizing o-nitrobenzoate as the sole carbon, nitrogen and energy source ([http://www.ncbi.nlm.nih.gov/pubmed/11034277|Hasegawa et al., 2000]; [http://www.ncbi.nlm.nih.gov/pubmed/10623604|Chauhn et al., 2000]; [http://www.ncbi.nlm.nih.gov/pubmed/12620844|Muraki et al., 2003]). o-Nitrobenzoate is degraded by a two electron reduction of the nitro moiety, yielding o-Hydroxylaminobenzoate. Ps. fluorescens KU-7 ([http://www.ncbi.nlm.nih.gov/pubmed/11034277|Hasegawa et al., 2000]), and more recently A. protophormiae RKJ100 ([http://www.ncbi.nlm.nih.gov/pubmed/14680704|Pandey et al., 2003]), were shown to transform o-Hydroxylaminobenzoate to 3-Hydroxyanthranilate. In addition, A. protophormiae RKJ100 can transform it to 2-Aminobenzoate (anthranilic acid). This oxygen-insensitive reductive catabolic pathway of o-nitrobenzoate provides evidence that 2-Aminobenzoate is not produced as a side reaction but is an obligate intermediate in a direct energy yielding metabolic pathway by Arthrobacter protophormiae RKJ100 ([http://www.ncbi.nlm.nih.gov/pubmed/10623604|Chauhan et al., 2000]).